IL17
Organism: Homo sapiens
Source: CellChatDB, pathway

Members (6):
IL17A, IL17B, IL17C, IL17F, IL17RB, IL25